CBR1 (carbonyl reductase 1)
Signalling relations curated in SPIKE. Organism: Homo sapiens.

- Interacts with: EPB41 (Y2H) [PMID 17145710, 17353931]; HSPA9 (Y2H) [PMID 16169070]; PRKAB1 (Y2H) [PMID 17145710, 17353931]; EIF6 (Y2H) [PMID 17145710, 17353931]; MCC (Y2H) [PMID 17145710, 17353931]; EIF1B (Y2H) [PMID 17145710]; GRB2 (Y2H) [PMID 17145710]; HLA-B (Y2H) [PMID 17145710, 17353931]; HLA-C (Y2H) [PMID 17145710]; VDAC1 (Y2H) [PMID 17145710]; GABARAPL2 (Y2H) [PMID 17145710, 17353931]; TRAF6 (Y2H) [PMID 17145710, 17353931]; FTSJ1 (Y2H) [PMID 17145710, 17353931]; NME2 (Y2H) [PMID 17145710, 17353931]; IKBKE (Y2H) [PMID 17145710, 17353931]; TNIK (Y2H) [PMID 17145710]; ERCC8 (IP) [PMID 16169070]